Relations of Homo sapiens TMEM161B-DT in Comparative Toxicogenomics Database, through Pathway Commons
Gene-to-gene relations here were derived automatically, often by joining two papers through a shared chemical. They need not mean that one gene acts on the other.

TMEM161B-DT has its expression controlled by NOG [PMID 27188386].
TMEM161B-DT is affected by Lactic Acid [PMID 30851411]; bisphenol A [PMID 31601247]; cisplatin [PMID 27594783]; dorsomorphin [PMID 27188386]; entinostat [PMID 26272509, 27188386]; fulvestrant [PMID 31601247]; methylarsonous acid [PMID 23487506]; nickel atom [PMID 24768652]; phenylmercury acetate [PMID 26272509, 27188386]; rotenone [PMID 29955902]; sunitinib [PMID 31533062]; valproic acid [PMID 24383497, 25192806, 25979313, 26272509, 27188386, 28001369].